deacetylipecoside synthase
EC 3.5.99.16
Class: Hydrolases > Acting on carbon-nitrogen bonds, other than peptide bonds > In other compounds
Systematic name: deacetylipecoside dopamine-hydroyase (secologanin-forming)
Also called: deacetylipecoside dopamine-lyase; deacetylipecoside dopamine-lyase (secologanin-forming)

Reaction:
deacetylipecoside + H2O = dopamine + secologanin

Reactions in KEGG:
Dopamine + Secologanin <=> Deacetylipecoside + H2O (R05749)

Substrates:
deacetylipecoside; H2O

Products:
dopamine; secologanin

Pathways:
Isoquinoline alkaloid biosynthesis (map00950)

Comment:
The enzyme from the leaves of Alangium lamarckii differs in enantiomeric specificity from EC 3.5.99.15, deacetylisoipecoside synthase. The product is rapidly converted to demethylalangiside.

History:
EC 3.5.99.16 created 2000 as EC 4.3.3.4, transferred 2024 to EC 3.5.99.16

References:
DeEknamkul W et al. Enzymatic condensation of dopamine and secologanin by cell-free extracts of Alangium lamarckii. Phytochemistry 45:477-484 (1997)
De-Eknamkul W et al. Purification and characterization of deacetylipecoside synthase from Alangium lamarckii Thw. Phytochemistry 55:177-81 (2000) PMID:11065292
